Glycolysis in Xylella fastidiosa (strain M23)

Class: Carbohydrate degradation

Sub-pathway: D-glyceraldehyde 3-phosphate and glycerone phosphate from D-glucose
Step 2 of 4: Glucose-6-phosphate isomerase, gene pgi (XfasM23_0176), UniProt B2I723, EC 5.3.1.9
  alpha-D-glucose 6-phosphate = beta-D-fructose 6-phosphate [RHEA:11816]
  Location: Cytoplasm
  Evidence for the pathway: by sequence model

Sub-pathway: D-glyceraldehyde 3-phosphate from glycerone phosphate
Step 1 of 1: Triosephosphate isomerase, gene tpiA (XfasM23_0238), UniProt B2I782, EC 5.3.1.1
  D-glyceraldehyde 3-phosphate = dihydroxyacetone phosphate [RHEA:18585]
  Location: Cytoplasm
  Function: Involved in the gluconeogenesis. Catalyzes stereospecifically the conversion of dihydroxyacetone phosphate (DHAP) to D-glyceraldehyde-3-phosphate (G3P).
  Evidence for the pathway: by sequence model

Sub-pathway: pyruvate from D-glyceraldehyde 3-phosphate
Step 3 of 5: 2,3-bisphosphoglycerate-dependent phosphoglycerate mutase, gene gpmA (XfasM23_0953), UniProt B2I4U0, EC 5.4.2.11
  (2R)-2-phosphoglycerate = (2R)-3-phosphoglycerate [RHEA:15901]
  Evidence for the pathway: by sequence model
Step 4 of 5: Enolase, gene eno (XfasM23_0568), UniProt B2I937, EC 4.2.1.11
  (2R)-2-phosphoglycerate = phosphoenolpyruvate + H2O [RHEA:10164]
  Cofactors: Mg(2+)
  Location: Cytoplasm. Secreted. Cell surface
  Function: Catalyzes the reversible conversion of 2-phosphoglycerate (2-PG) into phosphoenolpyruvate (PEP). It is essential for the degradation of carbohydrates via glycolysis.
  Evidence for the pathway: by sequence model
